ADAM10 (ADAM metallopeptidase domain 10)
Homo sapiens, CollecTRI2

Regulator class: other regulator or complex
Content: signed links from curated resources and from text mining of abstracts (ExTRI2); counts in brackets are statements of an increase or a decrease

Repressed targets (1):
- ERBB4 (erb-b2 receptor tyrosine kinase 4): GOA
